A human signalling or metabolic network element (an asterisk marks a variant)

## Definition
Trp -- (TDO2,IDO1/2) >> AFMID -> Kyn -- KMO >> KYNU >> HAAO >> QPRT >> NMNAT >> NADSYN1 -> NAD+

## Steps
1. Trp (L-Tryptophan) is converted or moved to Kyn (L-Kynurenine) by (TDO2,IDO1/2) (TDO2, IDO2, IDO1), then AFMID.
2. Kyn is converted or moved to NAD+ by KMO, then KYNU, then HAAO, then QPRT, then NMNAT (NMNAT2, NMNAT3, NMNAT1), then NADSYN1.

## Metabolites
* L-Tryptophan (C00078)
* L-Kynurenine (C00328)
* NAD+ (C00003)

## Genes
* TDO2; tryptophan 2,3-dioxygenase (GeneID 6999)
* IDO2; indoleamine 2,3-dioxygenase 2 (GeneID 169355)
* IDO1; indoleamine 2,3-dioxygenase 1 (GeneID 3620)
* AFMID; arylformamidase (GeneID 125061)
* KMO; kynurenine 3-monooxygenase (GeneID 8564)
* KYNU; kynureninase (GeneID 8942)
* HAAO; 3-hydroxyanthranilate 3,4-dioxygenase (GeneID 23498)
* QPRT; quinolinate phosphoribosyltransferase (GeneID 23475)
* NMNAT2; nicotinamide nucleotide adenylyltransferase 2 (GeneID 23057)
* NMNAT3; nicotinamide nucleotide adenylyltransferase 3 (GeneID 349565)
* NMNAT1; nicotinamide nucleotide adenylyltransferase 1 (GeneID 64802)
* NADSYN1; NAD synthetase 1 (GeneID 55191)

This network is NAD biosynthesis.
KEGG network element N01723, Homo sapiens
Type: Reference

## Network maps
* Lysine degradation (nt06036)

## Pathways
* Tryptophan metabolism (hsa00380)
* Nicotinate and nicotinamide metabolism (hsa00760)

## References
* Castro-Portuguez R and Sutphin GL. Kynurenine pathway, NAD(+) synthesis, and mitochondrial function: Targeting tryptophan metabolism to promote longevity and healthspan. Exp Gerontol 132:110841 (2020) doi:10.1016/j.exger.2020.110841
